Automatic matches of the figure's words to Homo sapiens gene names (unchecked): EPO, JAK2, EPOR, JAK1, TYK2, STAT1, STAT2

Caption: SHP-1-mediated inhibition of the JAK/STAT signaling pathway. Several growth factors and cytokines activate their associated receptors, which, in turn, activate JAK. Activated JAK then activates STAT through phosphorylation and moves the activated STAT (p-STAT) to the nucleus, upregulating the expression of STAT-related genes. SHP-1 directly dephosphorylates STAT3 or its upstream JAKs, thereby inhibiting cell proliferation, survival, migration, and invasion. EPO—erythropoietin; EPOR—erythropoietin receptor; TYK2—tyrosine kinase 2
Paper: Consideration of SHP-1 as a Molecular Target for Tumor Therapy. Seyeon Lim, et al. Int J Mol Sci. 2024 Jan;25(1). PMC10779157, F3
Pathway figure: SHP-1-mediated inhibition of the JAK/STAT signaling pathway
